N-acetyl-beta-D-glucosaminyl-(1->4)-[hyaluronan](n) (cpd43354) in ModelSEED biochemistry

Formed in:
- UDP-N-acetylglucosamine + [hyaluronan](n) <=> UDP + H+ + N-acetyl-beta-D-glucosaminyl-(1->4)-[hyaluronan](n) (rxn49350)
Consumed in:
- UDPglucuronate + N-acetyl-beta-D-glucosaminyl-(1->4)-[hyaluronan](n) <=> UDP + H+ + [hyaluronan](n+1) (rxn48761)